MNXR108268: geraniol:NADP+ oxidoreductase

Reaction: (2E)-geranial (MNXM1368412) + H(+) (MNXM1) + NADPH (MNXM738702) = NADP(+) (MNXM5) + (2E)-geraniol (MNXM740315)
Mass and charge balanced.
EC numbers: 1.1.1.183 (geraniol dehydrogenase (NADP(+))); 1.1.1.195 (cinnamyl-alcohol dehydrogenase); 1.1.1.324 (8-hydroxygeraniol dehydrogenase)

The same reaction in each source database:
- KEGG R03581 (geraniol:NADP+ oxidoreductase): Geraniol + NADP+ <=> Geranial + NADPH + H+
- MetaCyc GERANIOL-DEHYDROGENASE-RXN: geraniol + NADP+ => geranial + NADPH + H+
- Rhea 14521: (2E)-geraniol + NADP(+) = (2E)-geranial + NADPH + H(+)
- SABIO-RK 3364: NADP+ + Geraniol = H+ + NADPH + Geranial
- ModelSEED rxn02557 (geraniol:NADP+ oxidoreductase; R03581; geraniol dehydrogenase): NADP + Geraniol = NADPH + H+ + Geranial
